Pathway figure: Differential Requirement for MEK/ERK and SMAD Signaling in PAI-1 and CTGF Expression in Response to Microtubule Disruption
Paper: Differential Requirement for MEK/ERK and SMAD Signaling in PAI-1 and CTGF Expression in Response to Microtubule Disruption. Rohan Samarakoon, et al. Cell Signal. ;21(6):986-995. PMC2666018, F12
Candidate Homo sapiens genes, from OCR of the figure and alias matching: EGFR, SRC, RHOA, PPM1A

Caption: Drug-initiated microtubule disassembly mobilizes several signaling pathways that impact PAI-1 transcription. Colchicine- induced disruption of microtubule cytoskeleton leads to the activation of EGFR and Src family kinases, perhaps as a consequence of an increase in the generation of ROS. pp60c-src-phosphorylated EGFR (at the Y845 site) signals to MEK-ERK initiating ERK interactions with specific transcription factors (TFs), including members of the bHLH-LZ family that are known to be MAP kinase targets [] and which initiate PAI-1 gene expression via the ERK1/2 pathway []. Colchicine also stimulates SMAD2/3 phosphorylation (at the c-terminal end) independent of the TGF-β1-ligand dependent mechanisms (e.g., de novo synthesis or release of the active form of TGF-β1 from the matrix) and independent of TGF-β1 receptor activity. pSMAD2/3 may cooperate with pERK1/2-activated bHLH proteins to initiate PAI-1 transcription. Mobilization of the RhoA/ROCK pathway downstream of microtobule deformation appears necessary for sustaining SMAD phsophorylation and subsequent PAI-1 induction []. In this model, stimulation of the Rho/Rock pathway by a microtubule-dependent increase in Rho GEF function may regulate the activity of specific SMAD phosphatases (e.g., PPM1A) impacting, thereby, the duration of SMAD-dependent transcription of target genes such as PAI-1. MEK/ERK involvement downstream of ROS generation was critical for PAI-1, but not CTGF, expression following microtubule perturbation suggesting bifurcation of pathways downstream of EGFR activation. Colchicine-initiated SMAD3 phosphorylation, moeover, was essential for PAI-1, but not CTGF, expression further highlighting divergence of signaling events downstream of Rho/ROCK.
